Pathway figure: Molecular mechanism of ELF5 promotes casein synthesis by enhancing the activity of JAK2/STAT5 signaling pathway in goat mammary epithelial cells
Paper: ELF5 modulates casein synthesis in goat mammary epithelial cells via JAK2/STAT5 signaling pathway. Yuzhu Guo, et al. Anim Biosci. 2026 Feb;39(2). PMC12877387, F10
Candidate Homo sapiens genes, from OCR of the figure and alias matching: PRLR, ELF5, JAK2

Caption: Molecular mechanism of ELF5 promotes casein synthesis by enhancing the activity of JAK2/STAT5 signaling pathway in goat mammary epithelial cells. PRLR stands for prolactin receptor
